Operon: yhfL
Species: Escherichia coli K-12 MG1655
Database: RegulonDB 14.5
Location: 3499448-3499615, forward strand
Promoter sequences: the transcription start is the capital letter

Genes in order:
1. yhfL (b3369): DUF4223 domain-containing lipoprotein YhfL

Transcription units:
- yhfL; repressed by Nac. Weak evidence.
